# Bromhexine hydrochloride (JP18/USAN)
KEGG drug D01778
Also called: Bisolvon (TN)

## Properties
- Formula: C14H20Br2N2. HCl
- Exact mass: 409.9760
- Mol weight: 412.59

## Efficacy
- Expectorant, Mucolytic

## Classification
- Anatomical Therapeutic Chemical (ATC) classification > R RESPIRATORY SYSTEM > R05 COUGH AND COLD PREPARATIONS > R05C EXPECTORANTS, EXCL. COMBINATIONS WITH COUGH SUPPRESSANTS > R05CB Mucolytics > R05CB02 Bromhexine
- Therapeutic category of drugs in Japan > 2  Agents affecting individual organs > 22  Respiratory organ agents > 223  Expectorants > 2234  Bromhexines
- Classification of Japanese OTC drugs > Agents for respiratory organs > 26 Antitussives and expectorants
- Risk category of Japanese OTC drugs > Second-class OTC drugs > Inorganic and organic chemicals > Bromhexine
- Drugs listed in the Japanese Pharmacopoeia > Chemicals
- Rx-to-OTC switch list in Japan [br08314.html]

## Comment
- Bromhexine derivative
- Therapeutic category: 2234
- ATC code: R05CB02
- Chemical structure group: DG01070
- Product (DG01070): D01778<JP>

## Cross-references
- CAS: 611-75-6
- PubChem: 7848840
- LigandBox: D01778
- NIKKAJI: J402.609H
